Organism: Nostoc sp. (strain PCC 7120 / SAG 25.82 / UTEX 2576)

Sub-pathway: 5-phospho-alpha-D-ribose 1-diphosphate from D-ribose 5-phosphate (route I)
Step 1 of 1: Ribose-phosphate pyrophosphokinase, gene prs (alr4670), UniProt Q8YN97, EC 2.7.6.1
  D-ribose 5-phosphate + ATP = 5-phospho-alpha-D-ribose 1-diphosphate + AMP + H(+) [RHEA:15609]
  Cofactors: Mg(2+)
  Location: Cytoplasm
  Function: Involved in the biosynthesis of the central metabolite phospho-alpha-D-ribosyl-1-pyrophosphate (PRPP) via the transfer of pyrophosphoryl group from ATP to 1-hydroxyl of ribose-5-phosphate (Rib-5-P).
  Evidence for the pathway: by sequence model

Pathway: 5-phospho-alpha-D-ribose 1-diphosphate biosynthesis (metabolic intermediate biosynthesis) in Nostoc sp. (strain PCC 7120 / SAG 25.82 / UTEX 2576).
